UDP-N-acetyl-D-mannosamine (cpd00861) in ModelSEED biochemistry

formula C17H25N3O17P2, charge -2, mass 605.0; SMILES CC(=O)N[C@@H]1[C@@H](OP(=O)([O-])OP(=O)([O-])OC[C@H]2O[C@@H](n3ccc(=O)[nH]c3=O)[C@H](O)[C@@H]2O)O[C@H](CO)[C@@H](O)[C@@H]1O; InChIKey LFTYTUAZOPRMMI-ZYQOOJPVSA-L

Synonyms: UDP-ManNAc; UDP-N-acetyl-alpha-D-mannosamine; UDP-acetylmannosamine; thymidine 5'-[3-(2-acetamido-2-deoxy-alpha-D-mannopyranosyl) diphosphate]; uridine 5'-(trihydrogen diphosphate), P'-(2-(acetylamino)-2-deoxy-alpha-D-mannopyranosyl) ester; uridine diphosphate N-acetylmannosamine

KEGG C01170, G11112; MetaCyc UDP-MANNAC; ChEBI 68623; BiGG uacmam

Formed in:
- UDP-N-acetylglucosamine <=> UDP-N-acetyl-D-mannosamine (rxn00297, EC 5.1.3.14)
- UTP + H+ + N-Acetyl-D-glucosamine1-phosphate <=> PPi + UDP-N-acetyl-D-mannosamine (rxn35670, EC 2.7.7.64)
Consumed in:
- H2O + UDP-N-acetyl-D-mannosamine => UDP + H+ + N-Acetyl-D-mannosamine (rxn01953, EC 3.2.1.-, 5.1.3.14)
- H2O + 2 NAD + UDP-N-acetyl-D-mannosamine <=> 2 NADH + 3 H+ + UDP-N-acetyl-D-mannosaminouronate (rxn02377, EC 1.1.1.-, 1.1.1.336)
- UDP-N-acetyl-D-mannosamine + Undecaprenyl diphospho N-acetyl-glucosamine <=> UDP + H+ + N-Acetyl-beta-D-mannosaminyl-1,4-N-acetyl-D- glucosaminyldiphosphoundecaprenol (rxn03852, EC 2.4.1.187)
- UDP-N-acetylglucosamine + 45 CDPglycerol + UDP-N-acetyl-D-mannosamine <=> UDP + 45 CMP + 46 H+ + UMP + gtca1-45_BS (rxn05260)
- H2O + 45 UDP-glucose + UDP-N-acetylglucosamine + 45 CDPglycerol + UDP-N-acetyl-D-mannosamine <=> 46 UDP + 45 CMP + 92 H+ + UMP + gtca3-45_BS (rxn05261)
- 45 H2O + 45 ATP + UDP-N-acetylglucosamine + 45 D-Alanine + 45 CDPglycerol + UDP-N-acetyl-D-mannosamine <=> 45 PPi + UDP + 45 AMP + 45 CMP + 91 H+ + UMP + gtca2-45_BS (rxn05262)
- N-Acetyl-D-glucosamine + 25 CDPglycerol + UDP-N-acetyl-D-mannosamine <=> UDP + 25 CMP + 26 H+ + glycerol teichoic acid (n=25), unlinked, (rxn10888)
- 25 ATP + 25 D-Alanine + N-Acetyl-D-glucosamine + 25 CDPglycerol + UDP-N-acetyl-D-mannosamine <=> 25 PPi + UDP + 25 AMP + 25 CMP + 26 H+ + glycerol teichoic acid (n=25), unlinked, unsubstituted (rxn10889)
- 25 UDP-glucose + N-Acetyl-D-glucosamine + 25 CDPglycerol + UDP-N-acetyl-D-mannosamine <=> 26 UDP + 25 CMP + 51 H+ + glycerol teichoic acid (n=25), unlinked, D-ala substituted (rxn10890)
- NH3 + UDP-N-acetyl-D-mannosamine <=> H+ + UDP-N-acetyl-D-mannosamine-3-N (rxn13912)
- H2O + 2 NAD + UDP-N-acetyl-D-mannosamine <=> 2 NADH + 3 H+ + UDP-N-acetyl-beta-D-mannosaminouronate (rxn27414, EC 1.1.1.-, 1.1.1.336)
- UDP-N-acetyl-D-mannosamine + Undecaprenyl diphospho N-acetyl-glucosamine <=> UDP + (GlcNAc)1(ManNAc)1(PP-Und)1 (rxn39612)
- 2 UDP-N-acetyl-D-mannosamine + beta-D-ManNAc-(1->3)-beta-D-ManNAc-(1->4)-beta-D-ManNAc-(1->4)-alpha-D-GlcNAc-PP-Und <=> 2 UDP + 2 H+ + [beta-D-ManNAc-(1->3)-beta-D-ManNAc-(1->4)]nbeta-D-ManNAc-(1->3)-beta-D-ManNAc-(1->4)-beta-D-ManNAc-(1->4)-alpha-D-GlcNAc-PP-Und (rxn58511)
- UDP-N-acetyl-D-mannosamine + alpha-L-Rha-(1->2)-alpha-L-Rha-(1->2)-alpha-D-Gal-(1->3)-alpha-D-GlcNAc-PP-Und <=> UDP + H+ + beta-D-ManNAc-(1->2)-alpha-L-Rha-(1->2)-alpha-L-Rha-(1->2)-alpha-D-Gal-(1->3)-alpha-D-GlcNAc-PP-Und (rxn59087)
- UDP-N-acetyl-D-mannosamine + beta-D-Galf-(1->3)-alpha-D-GlcNAc-PP-undecaprenol <=> UDP + H+ + beta-D-ManNAc-(1->6)-beta-D-Galf-(1->3)-alpha-D-GlcNAc-PP-Und (rxn59807)
- 2 UDP-N-acetyl-D-mannosamine + N-Acetyl-beta-D-mannosaminyl-1,4-N-acetyl-D- glucosaminyldiphosphoundecaprenol <=> 2 UDP + 2 H+ + beta-D-ManNAc-(1->3)-beta-D-ManNAc-(1->4)-beta-D-ManNAc-(1->4)-alpha-D-GlcNAc-PP-Und (rxn60656)